LexA regulon
Xylella fastidiosa 9a5c, CollecTF

Regulator gene: Q9PH24

Repressed targets (3):
Operon XF0122 to XF0123
  - XF0122: site TTAGTAATAATACTAA at NC_002488.3:118531-118546, EMSA, qRT-PCR [RNA], Site directed mutagenesis, PMID 12427949
  - XF0123
- XF2313: site TTAGTAAAATTACTAA at NC_002488.3:2197063-2197078, EMSA, PSSM site search, qRT-PCR [RNA], PMID 12427949
